Vitamin D in Cricetulus griseus
Subsystem of iCHOv1_DG44, a genome-scale metabolic model of Cricetulus griseus. It holds 3 reactions and 1 gene.
The model file names no subsystems; reactions are grouped by the subsystem or pathway that their identifiers have in BiGG, VMH, KEGG or MetaCyc, so a group may be only a fragment of its pathway.

1. Previtamin D3 formation (PVD3)
   Cholesta-5,7-dien-3beta-ol <-> Previtamin D3  (cytosol)

2. Vitamin D3 formation (VD3)
   Previtamin D3 <-> Calciol; (+)-Vitamin D3  (cytosol)

3. Vitamin D3 25-hydroxylase (CYP2R1), EC 1.14.13.159
   H+ + NADPH + O2 + Calciol; (+)-Vitamin D3 -> 25-Hydroxyvitamin D3 + H2O + NADP+  (cytosol)
   Genes: LOC100772751